References for The Oligopeptide Transporter (OPT) Family (TC 2.A.67)

Aoyama T., Kobayashi T., Takahashi M., Nagasaka S., Usuda K., Kakei Y., Ishimaru Y., Nakanishi H., Mori S. and Nishizawa NK. (2009). OsYSL18 is a rice iron(III)-deoxymugineic acid transporter specifically expressed in reproductive organs and phloem of lamina joints. Plant Mol Biol. 70(6):681-92.
Araki, R., J. Murata, and Y. Murata. (2011). A novel barley yellow stripe 1-like transporter (HvYSL2) localized to the root endodermis transports metal-phytosiderophore complexes. Plant Cell Physiol. 52: 1931-1940.
Bock, K.W., D. Honys, J.M. Ward, S. Padmanaban, E.P. Nawrocki, K.D. Hirschi, D. Twell, and H. Sze. (2006). Integrating membrane transport with male gametophyte development and function through transcriptomics. Plant Physiol. 140: 1151-1168.
Bourbouloux, A., P. Shahi, A. Chakladar, S. Delrot, and A.K. Bachhawat. (2000). Hgt1p, a high affinity glutathione transporter from the yeast Saccharomyces cerevisiae. J. Biol. Chem. 275: 13259-13265.
Cho, K. and D.R. Zusman. (1999). Sporulation timing in Myxococcus xanthus is controlled by the espAB locus. Mol. Microbiol. 34: 714-725.
Conte, S.S., H.H. Chu, D.C. Rodriguez, T. Punshon, K.A. Vasques, D.E. Salt, and E.L. Walker. (2013). Arabidopsis thaliana Yellow Stripe1-Like4 and Yellow Stripe1-Like6 localize to internal cellular membranes and are involved in metal ion homeostasis. Front Plant Sci 4: 283.
Curie, C., Z. Panaviene, C. Loulergue, S.L. Dellaporta, J-F Briat, and E.L. Walker. (2001). Maize yellow stripe1 encodes a membrane protein directly involved in Fe(III) uptake. Nature 409: 346-349.
DiDonato, R.J. Jr., L.A. Roberts, T. Sanderson, R.B. Eisley, and E.L. Walker. (2004). Arabidopsis Yellow Stripe-Like2 (YSL2): a metal-regulated gene encoding a plasma membrane transporter of nicotianamine-metal complexes. Plant J. 39(3):403-414.
Divol, F., D. Couch, G. Conéjéro, H. Roschzttardtz, S. Mari, and C. Curie. (2013). The Arabidopsis YELLOW STRIPE LIKE4 and 6 transporters control iron release from the chloroplast. Plant Cell 25: 1040-1055.
Dworeck, T., K. Wolf, and M. Zimmermann. (2009). SpOPT1, a member of the oligopeptide family (OPT) of the fission yeast Schizosaccharomyces pombe, is involved in the transport of glutathione through the outer membrane of the cell. Yeast 26: 67-73.
Gomolplitinant, K.M. and M.H. Saier, Jr. (2011). Evolution of the oligopeptide transporter family. J. Membr. Biol. 240: 89-110.
Hanaoka, H., T. Noda, Y. Shirano, T. Kato, H. Hayashi, D. Shibata, S. Tabata, and Y. Ohsumi. (2002). Leaf senescence and starvation-induced chlorosis are accelerated by the disruption of an Arabidopsis autophagy gene. Plant Physiol. 129: 1181-1193.
Harada, E., K. Sugase, K. Namba, T. Iwashita, and Y. Murata. (2007). Structural element responsible for the Fe(III)-phytosiderophore specific transport by HvYS1 transporter in barley. FEBS Lett. 581: 4298-4302.
Hauser, M., A.M. Donhardt, D. Barnes, F. Naider, and J.M. Becker. (2000). Enkephalins are transported by a novel eukaryotic peptide uptake system. J. Biol. Chem. 275: 3037-3041.
Hauser, M., V. Narita, A.M. Donhardt, F. Naider, and J.M. Becker. (2001). Multiplicity and regulation of genes encoding peptide transporters in Saccharomyces cerevisiae. Mol. Membr. Biol. 18: 105-112.
Koh, S., A.M. Wiles, J.S. Sharp, F.R. Naider, J.M. Becker, and G. Stacey. (2002). An oligopeptide transporter gene family in Arabidopsis. Plant Physiol. 128: 21-29.
Koike, S., H. Inoue, D. Mizuno, M. Takahashi, H. Nakanishi, S. Mori, and N.K. Nishizawa. (2004). OsYSL2 is a rice metal-nicotianamine transporter that is regulated by iron and expressed in the phloem. Plant J. 39: 415-424.
Kurt, F. (2021). An Insight into Oligopeptide Transporter 3 (OPT3) Family Proteins. Protein Pept Lett 28: 43-54.
Lubkowitz, M. (2006). The OPT family functions in long-distance peptide and metal transport in plants. Genet Eng (N Y) 27: 35-55.
Lubkowitz, M.A., D. Barnes, M. Breslav, A. Burchfield, F. Naider, and J.M. Becker. (1998). Schizosaccharomyces pombe isp4 encodes a transporter representing a novel family of oligopeptide transporters. Mol. Microbiol. 28: 729-741.
Lubkowitz, M.A., L. Hauser, M. Breslav, F. Naider, and J.M. Becker. (1997). An oligopeptide transport gene from Candida albicans. Microbiology 143: 387-396.
Mousavi, S.R., Y. Niknejad, H. Fallah, and D.B. Tari. (2020). Methyl jasmonate alleviates arsenic toxicity in rice. Plant Cell Rep. [Epub: Ahead of Print]
Reuss, O., J. Morschhäuser. (2006). A family of oligopeptide transporters is required for growth of Candida albicans on proteins. Mol. Microbiol. 60: 795-812.
Sato, S., H. Suzuki, U. Widyastuti, Y. Hotta, and S. Tabatta. (1994). Identification and characterization of genes induced during sexual differentiation in Schizosaccharomyces pombe. Curr. Genet. 26: 31-37.
Schaaf, G., U. Ludewig, B.E. Erenoglu, S. Mori, T. Kitahara, and N. von Wirén. (2004). ZmYS1 functions as a proton-coupled symporter for phytosiderophore- and nicotianamine-chelated metals. J. Biol. Chem. 279: 9091-9096.
Singh, G., A. Manivannan, V. Pandey, and S. Bhatia. (2024). Global identification of metal ion transporters in chickpea and delineating the role of CaYSL4 in orchestrating iron content. Plant Physiol. Biochem 219: 109292. [Epub: Ahead of Print]
Stacey, M.G., S. Koh, J. Becker, and G. Stacey. (2002). AtOPT3, a member of the oligopeptide transporter family, is essential for embryo development in Arabidopsis. Plant Cell 14: 2799-2811.
Thakur A. and Bachhawat AK. (2015). Charged/Polar-residue scanning of the hydrophobic face of transmembrane domain 9 of the yeast glutathione transporter, hgt1p, reveals a conformationally critical region for substrate transport. G3 (Bethesda). 5(5):921-9.
Thakur, A. and A.K. Bachhawat. (2013). Mutations in the N-terminal region of the Schizosaccharomyces pombe glutathione transporter pgt1(+) allows functional expression in Saccharomyces cerevisiae. Yeast 30: 45-54.
Thakur, A., J. Kaur, and A.K. Bachhawat. (2008). Pgt1, a glutathione transporter from the fission yeast Schizosaccharomyces pombe. FEMS Yeast Res 8: 916-929.
Wang, J.W., Y. Li, Y.X. Zhang, and T.Y. Chai. (2013). Molecular cloning and characterization of a Brassica juncea yellow stripe-like gene, BjYSL7, whose overexpression increases heavy metal tolerance of tobacco. Plant Cell Rep 32: 651-662.
Waters, B.M. , H.H. Chu, R.J. DiDonato, L.A. Roberts, R.B. Eisley, B. Lahner, D.E. Salt, and E.L. Walker. (2006). Mutations in Arabidopsis Yellow Stripe-Like1 and Yellow Stripe-Like3 Reveal Their Roles in Metal Ion Homeostasis and Loading of Metal Ions in Seeds. Plant Physiol. 141(4):1446-1458.
Wintz, H., T. Fox, Y.Y. Wu, V. Feng, W. Chen, H.S. Chang, T. Zhu, and C. Vulpe. (2003). Expression profiles of Arabidopsis thaliana in mineral deficiencies reveal novel transporters involved in metal homeostasis. J. Biol. Chem. 278: 47644-47653.
Yen, M.-R., Y.-H. Tseng, and M.H. Saier, Jr. (2001). Maize Yellow Stripe1, an iron-phytosiderophore uptake transporter, is a member of the oligopeptide transporter (OPT) family. Microbiology 147: 2882-2883.
Zhu, P., K. Yang, J. Shen, Z. Lu, F. Lv, and P. Wang. (2023). Comparative Transcriptome Analysis Revealing the Enhanced Volatiles of Cofermentation of Yeast and Lactic Acid Bacteria on Whole Wheat Steamed Bread Dough. J Agric Food Chem. [Epub: Ahead of Print]
Zhu, S., S. Zhang, W. Wang, N. Hu, and W. Shi. (2025). Transcriptome Analysis Reveals Candidate Pathways and Genes Involved in Wheat ( L.) Response to Zinc Deficiency. Biology (Basel) 14:.
Zulkifli, M. and A.K. Bachhawat. (2017). Identification of residues critical for proton-coupled glutathione translocation in the yeast glutathione transporter, Hgt1p. Biochem. J. 474: 1807-1821.
Zulkifli, M., S. Yadav, A. Thakur, S. Singla, M. Sharma, and A.K. Bachhawat. (2016). Substrate Specificity and Mapping of Residues Critical for Transport in the High Affinity Glutathione Transporter, Hgt1p. Biochem. J. [Epub: Ahead of Print]